# SigW regulon

Organism: Bacillus subtilis 168
Source: DBTBS 4.1
Positions: relative to the transcription start

ECF-type sigma factor

Activated targets (53):
- abh: site CGGGAAACTTTTTCAAAGTTTCATTCGTCTACGATATATTGA at -36:+6, Huang X & Helmann JD (1998): PE; Huang X, et al. (1998): RO
Operon yabMNOPQ-divIC-yabR
  - divIC, cell-division initiation protein: site TTTGAAACTTCTTCCTGTGAAAATGCGTCTAACTTTTAGACG at -36:+6, Huang X, et al. (1998): RO; Cao M, et al. (2002): AR
Operon pbpE-racX
  - pbpE, penicillin-binding protein 4*: site ATATTTGAAACGTTAGTAGGTTAGTAACGTACAGAGATATGGG at -40:+3, Huang X, et al. (1999): S1 DB RG; Popham DL, et al. (1993): PE; Cao M, et al. (2002): AR
  - racX, promiscuous aminoacid racemase (prefers arginine, lysine and ornithine)
- pbpX, penicillin-binding endopeptidase X (lysozyme resistance): site TTTTTGACAACTTTTTTAGGGCTTTATTCGTCTAACAAA, Cao M & Helmann JD (2004): RG
Operon pspA-ydjGHI
  - pspA, phage shock protein A homolog regulator; prophage region 3: site AAAAGTGAAACTTTTAACGATAATAAATAGTATATGTAACAAGGG at -40:+5, Wiegert T, et al. (2001): AR PE DB RG; Cao M, et al. (2002): ROMA AR RG PE RO; Cao M, et al. (2002): AR
  - ydjG, putative phage replication protein; prophage region 3
  - ydjH, conserved hypothetical protein; prophage region 3
  - ydjI, hypothetical protein
Operon sigW-ybbM
  - sigW, RNA polymerase ECF(extracytoplasmic function)-type sigma factor W: site AAAATTGAAACCTTTTGAAACGAAGCTCGTATACATACAGACC at -39:+4, Huang X, et al. (1999): DB RG PE, in vitro transcription, RO; Cao M, et al. (2002): AR
  - ybbM
Operon sppA-yteJ
  - sppA, signal peptide peptidase: site TGAAGTGAAACATTTTTCATATTGAATCGTATAATGAGAGA at -38:+3, Huang X, et al. (1999): S1; Cao M, et al. (2002): AR
  - yteJ, putative integral inner membrane protein
Operon xpaC-yaaN
  - xpaC, putative phosphatase: site GAAGATGAAACTTGTTTAAGGATTGAACGTAGTAGATAATAAT, Huang X, et al. (1999): RO; Cao M, et al. (2002): AR
  - yaaN, putative toxic compound resistance protein
- ybfO, putative exported hydrolase: site GAAAAGGAAACTTTTTCTATATCTATCTCGTAATGACTA, Cao M, et al. (2002): ROMA AR RG; Cao M, et al. (2002): AR
Operon yceCDEFGH
  - yceC, putative stress adaptation protein (tellurite resistance): site TTTTACGAAACTTTGATATAATAACAAACGTATATATTAGTAA at -40:+3, Cao M, et al. (2002): ROMA AR RG RO PE; Cao M, et al. (2002): AR
Operon ydbST
  - ydbS, resistance to heterologous antibiotics: site AAGAATGAAACCTTTCTGTAAAAGAGACGTATAAATAACGACG at -38:+5, Huang X, et al. (1999): S1; Cao M, et al. (2002): AR
  - ydbT, resistance to heterologous antibiotics
Operon yeaA-ydjP-ydjO
  - yeaA, hypothetical protein: site CTTTATGAAACCTTTGGCCCTATTTATCGTATTACGTAAAAAC at -37:+6, Huang X, et al. (1999): S1; Cao M, et al. (2002): AR
  - ydjP, putative aminoacrylate hydrolase
  - ydjO, hypothetical protein
Operon yfhKLM
  - yfhL: site ATGCATGAAACATTTCTTCTTTCTGCACGTAACAATGAGAAAGG at -38:+6, Huang X, et al. (1999): S1; Cao M, et al. (2002): AR
  - yfhM
Operon yjbCD
  - yjbC, putative thiol oxidation management factor; putative acetyltransferase: site AAAAATGAAACCATGGCGGAAGTTCGCACGTCTTTATAGATGTA at -40:+4, Antelmann H, et al. (2000): PE NB; Cao M, et al. (2002): HM RO RG DB; Cao M, et al. (2002): AR
- yjoB, informational ATPase possibly involved in protein degradation: site TGGGATGAAACAAAATGCTATGTCAATCGTATATATAACGTTC at -39:+4, Huang X, et al. (1999): S1; Cao M, et al. (2002): AR
Operon yknWXYZ
  - yknW: site AAACATGAAACTTTTTGATATCCTTCCCGTACTATTTGTTAGA at -39:+4, Huang X, et al. (1999): S1; Cao M, et al. (2002): AR
- yndN: site CTGTATGAAACTTTCTTATGAAAAAAGTCGTATATGTGGATGATC at -41:+4, Cao M, et al. (2001): PE RG DB OV; Cao M, et al. (2002): AR
- yoaF, hypothetical protein: site AATAATGAAACCCGGAGTATGCCAAGCCCGTATAACATA, Cao M, et al. (2002): ROMA AR RG; Cao M, et al. (2002): AR
- yoaG, putative phage-related membrane protein: site ATTTTTGAAACCTTTTATTAGCGCATTGCGTATAGCACG, Cao M, et al. (2002): ROMA AR RG; Cao M, et al. (2002): AR
- yobJ, conserved protein of unknown function; putative defective prophage 6: site TTATATGAAACCTTTTTTATTTTAGCCCGTATTAAAAGTAAAT at -39:+4, Huang X, et al. (1999): S1; Cao M, et al. (2002): AR
- yozO, hypothetical protein: site AATATTGAAACTTTTTTCTCTATATGTGCGTATTACTTG, Cao M, et al. (2002): HM AR DB; Cao M, et al. (2002): AR
Operon yqeZ-yqfA-yqfB
  - yqeZ: site AAAAATGAAACCTTTGATACATTTGTTACGTATGAAGAG, Cao M, et al. (2002): ROMA AR RG; Cao M, et al. (2002): AR
  - yqfA
  - yqfB, hypothetical protein
- yqjL, putative hydrolase: site TTAGAGAAACGATCGGCTAAGGTTCTCCGTCTCCCTAG, Cao M, et al. (2002): RO; Cao M, et al. (2002): AR
- yrhH, putative methyltransferase: site TCTATTGAAACATTTTTCAATACATTGCCGTCTAGTTGGTACCTT at -39:+6, Huang X & Helmann JD (1998): DB RG; Huang X, et al. (1998): RO; Cao M, et al. (2002): AR
- ysdB, hypothetical protein: site AAAAGTGAAACCTTTTTCTATGCTTTTCGTATTACATCAGATC at -39:+4, Huang X, et al. (1999): S1; Cao M, et al. (2002): AR
Operon ythPQ
  - ythP, putative ABC transporter (ATP-binding protein): site GTTAAAGAAACTTTTTTTATTCTATTTCGTAGTAAATT, Cao M, et al. (2002): ROMA AR RG; Cao M, et al. (2002): AR
  - ythQ, putative ABC transporter (permease)
Operon yuaFGI
  - yuaF: site AATTTTGAAACTTTTCCCGAGGTGTCTCGTATAAATGGTAACG at -39:+4, Huang X, et al. (1999): S1; Cao M, et al. (2002): AR
  - yuaG
  - yuaI, putative N-acetyltransferase
Operon yvlABCD
  - yvlA, hypothetical protein: site GAATTTGAAACCTGAAGAGATTTTAAACGTATAAATAAGTAAA at -38:+5, Huang X, et al. (1999): S1; Cao M, et al. (2002): AR
  - yvlB, conserved protein of unknown function, stress-related
  - yvlC, membrane associated phage-like stress regulator, nisin resistance
  - yvlD, putative integral phage holin-like membrane protein
- ywaC: site ATTCATAGAACCTTGCAGCAGACAGGGACGTCTAGTACATGG at -39:+3, Cao M, et al. (2002): ROMA AR RG PE RO
Operon ywbLMN
  - ywbN: site AAATACAAAACAAATGATCAGTCCTATACGTCTTATGATAAATTA at -39:+6, Huang X, et al. (1998): RO; Cao M, et al. (2002): ROMA AR RG PE
- ywnJ, putative integral inner membrane protein: site TTTTTTTCTGTTACTTTTTGCTTTGTTTTACCGTCTATGTAGTTACATGTAGG at -44:+9, Cao M, et al. (2002): AR; Cao M & Helmann JD (2004): RO PE
- ywrE, hypothetical protein: site TTTTATGAAACGTTTTTCCTTTTTCTTCGTATAAAGGTAGATT at -39:+4, Huang X, et al. (1999): S1; Cao M, et al. (2002): AR
Operon yxjJI
  - yxjI, hypothetical protein: site GAGCCTGAAACCTTTTCGCCACCTATCCGTAATTTCATACAAG at -40:+3, Huang X, et al. (1999): S1; Cao M, et al. (2002): AR
- yxzE, putative bacteriocin: site TGAAATGAAACCGGTCAGCGTTTCATCCGTATAACAGATATGG at -39:+4, Huang X, et al. (1999): S1

Regulator gene: RNA polymerase ECF(extracytoplasmic function)-type sigma factor W
Consensus sequence: TGAAACN(16)CGTA
